MNXR152971: Amylomaltase (maltohexaose)

Reaction: alpha-maltohexaose + D-maltose = alpha-maltoheptaose + D-glucose
Mass and charge balanced.
Compounds:
- alpha-maltohexaose (MNXM1093344; chebi:61953), C36H62O31, charge 0, SMILES OC[C@H]1O[C@H](O[C@H]2[C@H](O)[C@@H](O)[C@@H](O[C@H]3[C@H](O)[C@@H](O)[C@@H](O[C@H]4[C@H](O)[C@@H](O)[C@@H](O[C@H]5[C@H](O)[C@@H](O)[C@@H](O[C@H]6[C@H](O)[C@@H](O)[C@@H](O)O[C@@H]6CO)O[C@@H]5CO)O[C@@H]4CO)O[C@@H]3CO)O[C@@H]2CO)[C@H](O)[C@@H](O)[C@@H]1O
- D-maltose (MNXM1106000; chebi:17306), C12H22O11, charge 0, SMILES OC[C@H]1O[C@H](O[C@H]2[C@H](O)[C@@H](O)C(O)O[C@@H]2CO)[C@H](O)[C@@H](O)[C@@H]1O
- alpha-maltoheptaose (MNXM1104130; chebi:61954), C42H72O36, charge 0, SMILES OC[C@H]1O[C@H](O[C@H]2[C@H](O)[C@@H](O)[C@@H](O[C@H]3[C@H](O)[C@@H](O)[C@@H](O[C@H]4[C@H](O)[C@@H](O)[C@@H](O[C@H]5[C@H](O)[C@@H](O)[C@@H](O[C@H]6[C@H](O)[C@@H](O)[C@@H](O[C@H]7[C@H](O)[C@@H](O)[C@@H](O)O[C@@H]7CO)O[C@@H]6CO)O[C@@H]5CO)O[C@@H]4CO)O[C@@H]3CO)O[C@@H]2CO)[C@H](O)[C@@H](O)[C@@H]1O
- D-glucose (MNXM1364061; chebi:4167), C6H12O6, charge 0, SMILES OC[C@H]1OC(O)[C@H](O)[C@@H](O)[C@@H]1O
EC numbers: 2.4.1.25 (4-alpha-glucanotransferase)

The same reaction in each source database:
- BiGG AMALT4 (Amylomaltase (maltohexaose)): D-Glucose + Maltoheptaose = Maltose C12H22O11 + Maltohexaose
- MetaCyc MALTODEG-RXN: maltohexaose + maltose => maltoheptaose + D-glucopyranose
- ModelSEED rxn08129 (Amylomaltase (maltohexaose); AMALT4): Maltose + Maltohexaose = D-Glucose + Maltoheptaose
- ModelSEED rxn45787: Maltose + Maltohexaose = D-Glucose + Celloheptaose
